OptFlux repository model iOG654: genome-scale metabolic model of Natronomonas pharaonis

The model has 784 reactions, 697 metabolites and 0 genes. Metabolites by compartment: intracellular 609, extracellular 88.
The model file names no subsystems; reactions are grouped by the subsystem or pathway that their identifiers have in BiGG, VMH, KEGG or MetaCyc, so a group may be only a fragment of its pathway.

Subsystems (reactions, genes):
- Transport: 98, 0
- Exchange and demand reactions: 88, 0
- Reactions with no subsystem: 69, 0
- Purine metabolism: 58, 0
- Pyrimidine metabolism: 35, 0
- Porphyrin and chlorophyll metabolism: 34, 0
- Valine, leucine and isoleucine degradation: 22, 0
- Glycine, serine and threonine metabolism: 21, 0
- Arginine and proline metabolism: 20, 0
- Fatty acid elongation: 20, 0
- Glycolysis / Gluconeogenesis: 19, 0
- Aminoacyl-tRNA biosynthesis: 19, 0
- Alanine, aspartate and glutamate metabolism: 18, 0
- Cysteine and methionine metabolism: 17, 0
- Phenylalanine, tyrosine and tryptophan biosynthesis: 17, 0
- Valine, leucine and isoleucine biosynthesis: 15, 0
- Folate biosynthesis: 15, 0
- Pentose phosphate pathway: 12, 0
- Thiamine metabolism: 12, 0
- Pyruvate metabolism: 11, 0
- Riboflavin metabolism: 11, 0
- Citrate cycle (TCA cycle): 10, 0
- Histidine metabolism: 10, 0
- Fatty Acid Degradation: 10, 0
- Lysine biosynthesis: 9, 0
- Nicotinate and nicotinamide metabolism: 9, 0
- Carotenoid biosynthesis: 8, 0
- Terpenoid backbone biosynthesis: 7, 0
- Pantothenate and CoA biosynthesis: 7, 0
- Fructose and mannose metabolism: 6, 0
- Ubiquinone and other terpenoid-quinone biosynthesis: 6, 0
- One carbon pool by folate: 6, 0
- beta-Alanine metabolism: 6, 0
- Glyoxylate and dicarboxylate metabolism: 6, 0
- Phenylalanine metabolism: 5, 0
- Glycerophospholipid metabolism: 5, 0
- Lipoic acid metabolism: 4, 0
- Propanoate metabolism: 4, 0
- Starch and sucrose metabolism: 3, 0
- Nitrogen metabolism: 3, 0
- Galactose metabolism: 3, 0
- Tryptophan metabolism: 2, 0
- Sulfur metabolism: 2, 0
- Steroid biosynthesis: 2, 0
- Synthesis and degradation of ketone bodies: 2, 0
- Pentose and glucuronate interconversions: 2, 0
- Carbon fixation pathways in prokaryotes: 1, 0
- Streptomycin biosynthesis: 1, 0
- gluconeogenesis III: 1, 0
- Cyanoamino acid metabolism: 1, 0
- superpathway of branched chain amino acid biosynthesis: 1, 0
- Fatty acid biosynthesis: 1, 0
- unsaturated, even numbered fatty acid beta-oxidation: 1, 0
- Toluene degradation: 1, 0
- Amino sugar and nucleotide sugar metabolism: 1, 0
- Tyrosine metabolism: 1, 0
- L-lysine biosynthesis I: 1, 0
- Taurine and hypotaurine metabolism: 1, 0
- Retinol metabolism: 1, 0
- Carbon fixation in photosynthetic organisms: 1, 0
- (aminomethyl)phosphonate degradation: 1, 0
- superoxide radicals degradation: 1, 0

Biomass reaction Growth: Protein: 248.21 L-Alanine + 24.82 L-Cysteine + 325.68 L-Aspartate + 368.67 L-Glutamate + 107.76 L-Phenylalanine + 249.99 Glycine + 46.48 L-Histidine + 121.33 L-Isoleucine + 97.7 L-Lysine + 210.08 L-Leucine + 55.06 L-Methionine + 81.42 L-Asparagine + 159.82 L-Proline + 110.12 L-Glutamine + 168.82 L-Arginine + 148.08 L-Serine + 185.04 L-Threonine + 213.87 L-Valine + 33.73 L-Tryptophan + 74.12 L-Tyrosine => BM: Amino acids (OD ml)

Biomass reaction Growth: (Assemble): BM: Amino acids (OD ml) + BM: S-layer glyco (OD ml) + BM: DNA (OD ml) + BM: RNA (OD ml) + BM: Lipids (OD ml) + BM: Salts (OD ml) + BM: Cofactors (OD ml) + BM: Energy (OD ml) => Biomass (OD ml)